A lipid-related gene of Homo sapiens (LIPID MAPS Proteome Database).

EC Number: 3.6.1.52
Summary: The protein encoded by this gene regulates the turnover of diphosphoinositol polyphosphates. The turnover of these high-energy diphosphoinositol polyphosphates represents a molecular switching activity with important regulatory consequences. Molecular switching by diphosphoinositol polyphosphates may contribute to regulating intracellular trafficking. Several alternatively spliced transcript variants have been described, but the full-length nature of some variants has not been determined. Isoforms DIPP2alpha and DIPP2beta are distinguishable from each other solely by DIPP2beta possessing one additional amino acid due to intron boundary skidding in alternate splicing. [provided by RefSeq, Jul 2008]
Biophysicochemical Properties: Kinetic parameters: KM=4.2 nM for PP-InsP5 ;
Catalytic Activity: Diphospho-myo-inositol polyphosphate + H(2)O = myo-inositol polyphosphate + phosphate.
Cofactor: Name=Mg(2+); Xref=ChEBI
Function: Cleaves a beta-phosphate from the diphosphate groups in PP-InsP5 (diphosphoinositol pentakisphosphate), PP-InsP4 and [PP]2-InsP4 (bisdiphosphoinositol tetrakisphosphate), suggesting that it may play a role in signal transduction. Also able to catalyze the hydrolysis of dinucleoside oligophosphate Ap6A, but not Ap5A. The major reaction products are ADP and p4a from Ap6A. Also able to hydrolyze 5-phosphoribose 1-diphosphate. Does not play a role in U8 snoRNA decapping activity. Binds U8 snoRNA.
Similarity: Belongs to the Nudix hydrolase family. DIPP subfamily.
Similarity: Contains 1 nudix hydrolase domain.
Subcellular Location: Cytoplasm .
Tissue Specificity: Expressed in heart and, at lower level in skeletal muscle, pancreas and kidney.
Reactome pathways: Inositol phosphate metabolism; Metabolism; Synthesis of pyrophosphates in the cytosol
GO function: diphosphoinositol-polyphosphate diphosphatase activity (IDA); inositol-1,5-bisdiphosphate-2,3,4,6-tetrakisphosphate 1-diphosphatase activity (IEA); inositol-1,5-bisdiphosphate-2,3,4,6-tetrakisphosphate 5-diphosphatase activity (IEA); inositol-1-diphosphate-2,3,4,5,6-pentakisphosphate diphosphatase activity (IEA); inositol-3,5-bisdiphosphate-2,3,4,6-tetrakisphosphate 5-diphosphatase activity (IEA); inositol-3-diphosphate-1,2,4,5,6-pentakisphosphate diphosphatase activity (IEA); inositol-5-diphosphate-1,2,3,4,6-pentakisphosphate diphosphatase activity (IEA); inositol diphosphate tetrakisphosphate diphosphatase activity (TAS); metal ion binding (IEA); snoRNA binding (ISS)
GO process: calcium-mediated signaling (TAS); cyclic-nucleotide-mediated signaling (TAS); cyclic nucleotide metabolic process (TAS); inositol phosphate metabolic process (TAS); intracellular signal transduction (NAS); intracellular transport (TAS); regulation of RNA export from nucleus (TAS); small molecule metabolic process (TAS)
GO component: cytosol (TAS); intracellular (TAS)
Domains: NUDIX hydrolase domain; NUDIX hydrolase domain-like; NUDIX hydrolase, conserved site

Name of this entry: NUDT4, nudix (nucleoside diphosphate linked moiety X)-type motif 4 (Homo sapiens).